Organism: Homo sapiens
Source: DisGeNet, disease

Members (11):
1. CACNA1A, DGUOK, FRMD7, GNAI3, GPR143, LRMDA, LYST, OCA2, SLC24A5, SLC45A2, TYRP1

Category: Infantile nystagmus